A human signalling or metabolic network element (an asterisk marks a variant)

## Definition
(Tat,Nef) -> FASLG

## Steps
1. (Tat,Nef) (tat, nef) activates FASLG.

## Perturbants
K19258 (Tat)  tat; HIV-1 protein Tat
K22891 (Nef)  nef; HIV-1 protein Nef

## Genes
FASLG; Fas ligand (GeneID 356)

Name of this network: HIV Tat/Nef to crosstalk between extrinsic and intrinsic apoptotic pathways
KEGG network element N00448, Homo sapiens
Type: Pathogen

## Network maps
Apoptosis (nt06524)
Human immunodeficiency virus 1 (HIV-1) (nt06161)

## Pathways
Human immunodeficiency virus 1 infection (hsa05170)

## Diseases
HIV infection (H01563)

## References
Abbas W and Herbein G. T-Cell Signaling in HIV-1 Infection. Open Virol J 7:57-71 (2013) doi:10.2174/1874357920130621001
Cummins NW and Badley AD. Mechanisms of HIV-associated lymphocyte apoptosis: 2010. Cell Death Dis 1:e99 (2010) doi:10.1038/cddis.2010.77
Gougeon ML. Apoptosis as an HIV strategy to escape immune attack. Nat Rev Immunol 3:392-404 (2003) doi:10.1038/nri1087
Xu XN et al. Induction of Fas ligand expression by HIV involves the interaction of Nef with the T cell receptor zeta chain. J Exp Med 189:1489-96 (1999) doi:10.1084/jem.189.9.1489
